Complex: FOXO1-CREB1 complex
Species: Mus musculus
Database: CORUM
Functions: regulation of transcription, DNA-templated
Cell line: Osteoblasts
Purification: coimmunoprecipitation
Reference: PMID 22945629

Subunits (2):
- Creb1 (cAMP responsive element binding protein 1): Cyclic AMP-responsive element-binding protein 1
- Foxo1 (forkhead box O1): Forkhead box protein O1
